Pathway: UMP biosynthesis via salvage pathway
Organism: Aeromonas hydrophila subsp. hydrophila (strain ATCC 7966 / DSM 30187 / BCRC 13018 / CCUG 14551 / JCM 1027 / KCTC 2358 / NCIMB 9240 / NCTC 8049)

Class: Pyrimidine metabolism

Sub-pathway: UMP from uracil
Step 1 of 1: Uracil phosphoribosyltransferase, gene upp (AHA_2820), UniProt A0KM23, EC 2.4.2.9
  UMP + diphosphate = 5-phospho-alpha-D-ribose 1-diphosphate + uracil [RHEA:13017]
  Cofactors: Mg(2+)
  Regulation: Allosterically activated by GTP.
  Function: Catalyzes the conversion of uracil and 5-phospho-alpha-D-ribose 1-diphosphate (PRPP) to UMP and diphosphate.
  Evidence for the pathway: by sequence model

Sub-pathway: UMP from uridine
Step 1 of 1: Uridine kinase, gene udk (AHA_2235), UniProt A0KKF8, EC 2.7.1.48
  uridine + ATP = UMP + ADP + H(+) [RHEA:16825]
  cytidine + ATP = CMP + ADP + H(+) [RHEA:24674]
  Location: Cytoplasm
  Evidence for the pathway: by sequence model
